AB oligomers stimulate oxidative/nitrosative pathways involving NMDA receptor, nNOS and NADPH oxidase leading to production of ROS and activation of cPLA2
Integrating cytosolic phospholipase A2 with oxidative/nitrosative signaling pathways in neurons: a novel therapeutic strategy for AD. Grace Y. Sun, et al. Mol Neurobiol. ;46(1):85-95. PMC3427407, F1

Aβ oligomers stimulate oxidative/nitrosative pathways involving NMDA receptor, nNOS and NADPH oxidase leading to production of ROS and activation of cPLA2. cPLA2 has multiple actions; besides the release of AA and synthesis of eicosanoids, it can also produce DHA and lysoPL. These products have been shown to disturb mitochondrial function and modulate ROS production by NADPH oxidase. Dotted arrows are pathways not yet clarified. Note that besides the NO/cGMP/PKG pathway, many proteins in these pathways can undergo post-translational modifications through S-nitrosylation.

Possible Mus musculus genes, matched automatically to the figure's text: Rac1, Lox, Paf
